MNXR102693: PI34P5K 18 0 20 4

Reaction: Pail345p hs 18 0 20 4 (MNXM147552) + ADP (MNXM40333) = Pail34p hs 18 0 20 4 (MNXM148401) + ATP (MNXM3)
Not balanced or not checked.
Compounds:
- Pail345p hs 18 0 20 4 (MNXM147552; biggM:pail345p_hs_18_0_20_4)
- ADP (MNXM40333; chebi:456216), C10H12N5O10P2, charge -3, SMILES NC1=NC=NC2=C1N=CN2[C@@H]1O[C@H](COP(=O)([O-])OP(=O)([O-])[O-])[C@@H](O)[C@H]1O
- Pail34p hs 18 0 20 4 (MNXM148401; biggM:pail34p_hs_18_0_20_4)
- ATP (MNXM3; chebi:30616), C10H12N5O13P3, charge -4, SMILES NC1=NC=NC2=C1N=CN2[C@@H]1O[C@H](COP(=O)([O-])OP(=O)([O-])OP(=O)([O-])[O-])[C@@H](O)[C@H]1O

The same reaction in each source database:
- BiGG PI34P5K_18_0_20_4 (PI34P5K 18 0 20 4): ADP C10H12N5O10P2 + H+ + Pail345p hs 18 0 20 4[c] = ATP C10H12N5O13P3 + Pail34p hs 18 0 20 4[c]
